moringin
Homo sapiens, Comparative Toxicogenomics Database, MeSH C000614007

Moringin results in decreased expression of mRNA:
- CASP8, CLIP3, CYLD, FKBP1A, IL6ST, MAP3K7, MYD88, NCOR1, PIK3CA, PIK3CB, PIK3CD, PPP1CA, PPP1CB, PPP1R15A, RIPK1, SMAD3, SMAD4, SPPL2A, SQSTM1, STAT3, TGFBR2, TNFRSF1A, UBB, USP21 (PMID 31801206)

Moringin results in increased expression of mRNA:
- AKT1, CHUK, FKBP1A, FURIN, IL1R1, MAP3K3, MTOR, PPP1CA, RACK1, RPS27A, SHARPIN, SMAD4, SMURF2, STRAP, TGFBR1, TGFBR2, TYK2, UBA52, UBC, XPO1 (PMID 31801206)

Moringin results in increased expression of protein:
- TGFB1 (PMID 31801206)

Interactions in context:
- [Cannabidiol co-treated with moringin] results in decreased expression of ACIN1 mRNA (PMID 30096889)
- [Cannabidiol co-treated with moringin] results in increased expression of AIFM1 mRNA (PMID 30096889)
- [Cannabidiol co-treated with moringin] results in increased expression of AKT1S1 mRNA (PMID 30096889)
- [Cannabidiol co-treated with moringin] results in decreased expression of APAF1 mRNA (PMID 30096889)
- [Cannabidiol co-treated with moringin] results in decreased expression of APBB3 mRNA (PMID 30096889)
- [Cannabidiol co-treated with moringin] results in decreased expression of APP mRNA (PMID 30096889)
- [Cannabidiol co-treated with moringin] results in decreased expression of ATM mRNA (PMID 30096889)
- [Cannabidiol co-treated with moringin] results in increased expression of ATP1A1 mRNA (PMID 30096889)
- [Cannabidiol co-treated with moringin] results in decreased expression of BAD mRNA (PMID 30096889)
- [Cannabidiol co-treated with moringin] results in decreased expression of BAX mRNA (PMID 30096889)
- [Cannabidiol co-treated with moringin] results in increased expression of BCL2A1 mRNA (PMID 30096889)
- [Cannabidiol co-treated with moringin] results in increased expression of BCL2L1 mRNA (PMID 30096889)
- [Cannabidiol co-treated with moringin] results in increased expression of BDNF protein (PMID 30096889)
- [Cannabidiol co-treated with moringin] results in decreased expression of BIRC2 mRNA (PMID 30096889)
- [Cannabidiol co-treated with moringin] results in increased expression of BIRC5 mRNA (PMID 30096889)
- [Cannabidiol co-treated with moringin] results in decreased expression of BRAF mRNA (PMID 30096889)
- [Cannabidiol co-treated with moringin] results in increased expression of BRCA1 mRNA (PMID 30096889)
- [Cannabidiol co-treated with moringin] results in decreased expression of CASP10 mRNA (PMID 30096889)
- [Cannabidiol co-treated with moringin] results in increased expression of CASP2 mRNA (PMID 30096889)
- [Cannabidiol co-treated with moringin] results in decreased expression of CASP6 mRNA (PMID 30096889)
- [Cannabidiol co-treated with moringin] results in decreased expression of CASP7 mRNA (PMID 30096889)
- [Cannabidiol co-treated with moringin] results in decreased expression of CASP8 mRNA (PMID 30096889)
- [Cannabidiol co-treated with moringin] results in decreased expression of CASP9 mRNA (PMID 30096889)
- [Cannabidiol co-treated with moringin] results in increased expression of CCND1 mRNA (PMID 30096889)
- [Cannabidiol co-treated with moringin] results in increased expression of CDC37 mRNA (PMID 30096889)
- [Cannabidiol co-treated with moringin] results in increased expression of CDK1 mRNA (PMID 30096889)
- [Cannabidiol co-treated with moringin] results in decreased expression of CDKN1A mRNA (PMID 30096889)
- [Cannabidiol co-treated with moringin] results in decreased expression of CFLAR mRNA (PMID 30096889)
- [Cannabidiol co-treated with moringin] results in decreased expression of CHEK2 mRNA (PMID 30096889)
- [Cannabidiol co-treated with moringin] results in increased expression of CHUK mRNA (PMID 30096889)
- [Cannabidiol co-treated with moringin] results in decreased expression of CLIP1 mRNA (PMID 30096889)
- [Cannabidiol co-treated with moringin] results in increased expression of CRADD mRNA (PMID 30096889)
- [Cannabidiol co-treated with moringin] results in increased expression of CREB3 mRNA (PMID 30096889)
- [Cannabidiol co-treated with moringin] results in increased expression of CRTC2 mRNA (PMID 30096889)
- [Cannabidiol co-treated with moringin] results in increased expression of CSK mRNA (PMID 30096889)
- [Cannabidiol co-treated with moringin] results in increased expression of CYC1 mRNA (PMID 30096889)
- [Cannabidiol co-treated with moringin] results in increased expression of CYCS mRNA (PMID 30096889)
- [Cannabidiol co-treated with moringin] results in increased expression of CYLD mRNA (PMID 30096889)
- [Cannabidiol co-treated with moringin] results in decreased expression of DDIT4 mRNA (PMID 30096889)
- [Cannabidiol co-treated with moringin] results in decreased expression of DIABLO mRNA (PMID 30096889)
- [Cannabidiol co-treated with moringin] results in decreased expression of EIF4B mRNA (PMID 30096889)
- [Cannabidiol co-treated with moringin] results in increased expression of EIF4E mRNA (PMID 30096889)
- [Cannabidiol co-treated with moringin] results in increased expression of EIF4EBP1 mRNA (PMID 30096889)
- [Cannabidiol co-treated with moringin] results in decreased expression of FAS mRNA (PMID 30096889)
- [Cannabidiol co-treated with moringin] results in increased expression of GAP43 protein (PMID 30096889)
- [Cannabidiol co-treated with moringin] results in increased expression of GFAP protein (PMID 30096889)
- [Cannabidiol co-treated with moringin] results in increased expression of GK mRNA (PMID 30096889)
- [Cannabidiol co-treated with moringin] results in decreased expression of GRB10 mRNA (PMID 30096889)
- [Cannabidiol co-treated with moringin] results in increased expression of GRB2 mRNA (PMID 30096889)
- [Cannabidiol co-treated with moringin] results in increased expression of GSK3A mRNA (PMID 30096889)
- [Cannabidiol co-treated with moringin] results in increased expression of GSK3B mRNA (PMID 30096889)
- [Cannabidiol co-treated with moringin] results in increased expression of GYS1 mRNA (PMID 30096889)
- [Cannabidiol co-treated with moringin] results in increased expression of HSP90AA1 mRNA (PMID 30096889)
- [Cannabidiol co-treated with moringin] results in increased expression of HSPA4 mRNA (PMID 30096889)
- [Cannabidiol co-treated with moringin] results in increased expression of HSPB1 mRNA (PMID 30096889)
- [Cannabidiol co-treated with moringin] results in decreased expression of HTRA2 mRNA (PMID 30096889)
- [Cannabidiol co-treated with moringin] results in increased expression of IDH3A mRNA (PMID 30096889)
- [Cannabidiol co-treated with moringin] results in increased expression of IDH3G mRNA (PMID 30096889)
- [Cannabidiol co-treated with moringin] results in decreased expression of IKBKB mRNA (PMID 30096889)
- [Cannabidiol co-treated with moringin] results in decreased expression of IKBKG mRNA (PMID 30096889)
- [Cannabidiol co-treated with moringin] results in decreased expression of IRS1 mRNA (PMID 30096889)
- [Cannabidiol co-treated with moringin] results in decreased expression of ITGB1 mRNA (PMID 30096889)
- [Cannabidiol co-treated with moringin] results in decreased expression of JAK2 mRNA (PMID 30096889)
- [Cannabidiol co-treated with moringin] results in decreased expression of JUN mRNA (PMID 30096889)
- [Cannabidiol co-treated with moringin] results in decreased expression of LMNA mRNA (PMID 30096889)
- [Cannabidiol co-treated with moringin] results in increased expression of MAP2K1 mRNA (PMID 30096889)
- [Cannabidiol co-treated with moringin] results in decreased expression of MAP2K7 mRNA (PMID 30096889)
- [Cannabidiol co-treated with moringin] results in increased expression of MAP3K5 mRNA (PMID 30096889)
- [Cannabidiol co-treated with moringin] results in decreased expression of MAP4K4 mRNA (PMID 30096889)
- [Cannabidiol co-treated with moringin] results in increased expression of MAPK1 mRNA (PMID 30096889)
- [Cannabidiol co-treated with moringin] results in increased expression of MAPK3 mRNA (PMID 30096889)
- [Cannabidiol co-treated with moringin] results in increased expression of MAPKAP1 mRNA (PMID 30096889)
- [Cannabidiol co-treated with moringin] results in decreased expression of MCL1 mRNA (PMID 30096889)
- [Cannabidiol co-treated with moringin] results in decreased expression of MPRIP mRNA (PMID 30096889)
- [Cannabidiol co-treated with moringin] results in increased expression of MTOR mRNA (PMID 30096889)
- [Cannabidiol co-treated with moringin] results in increased expression of MYC mRNA (PMID 30096889)
- [Cannabidiol co-treated with moringin] results in increased expression of MYL12B mRNA (PMID 30096889)
- [Cannabidiol co-treated with moringin] results in increased expression of NAA10 mRNA (PMID 30096889)
- [Cannabidiol co-treated with moringin] results in increased expression of NCL mRNA (PMID 30096889)
- [Cannabidiol co-treated with moringin] results in increased expression of NDUFA6 mRNA (PMID 30096889)
- [Cannabidiol co-treated with moringin] results in increased expression of NES protein (PMID 30096889)
- [Cannabidiol co-treated with moringin] results in decreased expression of NFIL3 mRNA (PMID 30096889)
- [Cannabidiol co-treated with moringin] results in decreased expression of NFKB1 mRNA (PMID 30096889)
- [Cannabidiol co-treated with moringin] results in increased expression of NFKBIA mRNA (PMID 30096889)
- [Cannabidiol co-treated with moringin] results in decreased expression of NRAS mRNA (PMID 30096889)
- [Cannabidiol co-treated with moringin] results in decreased expression of PARP1 mRNA (PMID 30096889)
- [Cannabidiol co-treated with moringin] results in decreased expression of PCK2 mRNA (PMID 30096889)
- [Cannabidiol co-treated with moringin] results in decreased expression of PIDD1 mRNA (PMID 30096889)
- [Cannabidiol co-treated with moringin] results in decreased expression of PIK3CA mRNA (PMID 30096889)
- [Cannabidiol co-treated with moringin] results in decreased expression of PIK3CB mRNA (PMID 30096889)
- [Cannabidiol co-treated with moringin] results in decreased expression of PIK3CD mRNA (PMID 30096889)
- [Cannabidiol co-treated with moringin] results in increased expression of PMAIP1 mRNA (PMID 30096889)
- [Cannabidiol co-treated with moringin] results in increased expression of PPP1CA mRNA (PMID 30096889)
- [Cannabidiol co-treated with moringin] results in decreased expression of PRDX4 mRNA (PMID 30096889)
- [Cannabidiol co-treated with moringin] results in increased expression of PRKAA1 mRNA (PMID 30096889)
- [Cannabidiol co-treated with moringin] results in decreased expression of PRKACA mRNA (PMID 30096889)
- [Cannabidiol co-treated with moringin] results in increased expression of PRKAG1 mRNA (PMID 30096889)
- [Cannabidiol co-treated with moringin] results in increased expression of PRKAG2 mRNA (PMID 30096889)
- [Cannabidiol co-treated with moringin] results in increased expression of PRPS1 mRNA (PMID 30096889)
- [Cannabidiol co-treated with moringin] results in decreased expression of PTEN mRNA (PMID 30096889)
- [Cannabidiol co-treated with moringin] results in decreased expression of RBL2 mRNA (PMID 30096889)
- [Cannabidiol co-treated with moringin] results in increased expression of RELA mRNA (PMID 30096889)
- [Cannabidiol co-treated with moringin] results in increased expression of RHEB mRNA (PMID 30096889)
- [Cannabidiol co-treated with moringin] results in decreased expression of RHOD mRNA (PMID 30096889)
- [Cannabidiol co-treated with moringin] results in increased expression of RICTOR mRNA (PMID 30096889)
- [Cannabidiol co-treated with moringin] results in decreased expression of RIPK1 mRNA (PMID 30096889)
- [Cannabidiol co-treated with moringin] results in increased expression of ROCK1 mRNA (PMID 30096889)
- [Cannabidiol co-treated with moringin] results in decreased expression of ROCK2 mRNA (PMID 30096889)
- [Cannabidiol co-treated with moringin] results in decreased expression of RPAIN mRNA (PMID 30096889)
- [Cannabidiol co-treated with moringin] results in increased expression of RPS6 mRNA (PMID 30096889)
- [Cannabidiol co-treated with moringin] results in decreased expression of RPS6KA3 mRNA (PMID 30096889)
- [Cannabidiol co-treated with moringin] results in decreased expression of RPS6KB1 mRNA (PMID 30096889)
- [Cannabidiol co-treated with moringin] results in increased expression of RPS6KB2 mRNA (PMID 30096889)
- [Cannabidiol co-treated with moringin] results in increased expression of RPS7 mRNA (PMID 30096889)
- [Cannabidiol co-treated with moringin] results in increased expression of SDCBP mRNA (PMID 30096889)
- [Cannabidiol co-treated with moringin] results in increased expression of SGK1 mRNA (PMID 30096889)
- [Cannabidiol co-treated with moringin] results in decreased expression of SOS1 mRNA (PMID 30096889)
- [Cannabidiol co-treated with moringin] results in decreased expression of SOS2 mRNA (PMID 30096889)
- [Cannabidiol co-treated with moringin] results in decreased expression of STAT1 mRNA (PMID 30096889)
- [Cannabidiol co-treated with moringin] results in decreased expression of STAT3 mRNA (PMID 30096889)
- [Cannabidiol co-treated with moringin] results in increased expression of TMX2 mRNA (PMID 30096889)
- [Cannabidiol co-treated with moringin] results in increased expression of TNFAIP3 mRNA (PMID 30096889)
- [Cannabidiol co-treated with moringin] results in increased expression of TNFRSF10A mRNA (PMID 30096889)
- [Cannabidiol co-treated with moringin] results in decreased expression of TNFRSF10B mRNA (PMID 30096889)
- [Cannabidiol co-treated with moringin] results in decreased expression of TNFRSF1A mRNA (PMID 30096889)
- [Cannabidiol co-treated with moringin] results in decreased expression of TP53 mRNA (PMID 30096889)
- [Cannabidiol co-treated with moringin] results in decreased expression of TRADD mRNA (PMID 30096889)
- [Cannabidiol co-treated with moringin] results in increased expression of TSC1 mRNA (PMID 30096889)
- [Cannabidiol co-treated with moringin] results in decreased expression of TSC2 mRNA (PMID 30096889)
- [Cannabidiol co-treated with moringin] results in increased expression of UBC mRNA (PMID 30096889)
- [Cannabidiol co-treated with moringin] results in increased expression of UBE2D1 mRNA (PMID 30096889)
- [Cannabidiol co-treated with moringin] results in decreased expression of ULK1 mRNA (PMID 30096889)
- [Cannabidiol co-treated with moringin] results in increased expression of VRK1 mRNA (PMID 30096889)
- [Cannabidiol co-treated with moringin] results in decreased expression of WNT5A mRNA (PMID 30096889)
- [Cannabidiol co-treated with moringin] results in increased expression of XIAP mRNA (PMID 30096889)
- [Cannabidiol co-treated with moringin] results in decreased expression of YWHAB mRNA (PMID 30096889)
- [Cannabidiol co-treated with moringin] results in increased expression of YWHAH mRNA (PMID 30096889)

Effects on cell and tissue processes:
- [Cannabidiol co-treated with moringin] results in increased negative regulation of cell population proliferation, in Periodontal Ligament, Mesenchymal Stem Cells, Cells, Cultured (PMID 30096889)
- [Cannabidiol co-treated with moringin] results in increased positive regulation of actin cytoskeleton reorganization, in Periodontal Ligament, Mesenchymal Stem Cells, Cells, Cultured (PMID 30096889)
- [Cannabidiol co-treated with moringin] results in increased positive regulation of cytolysis, in Periodontal Ligament, Mesenchymal Stem Cells, Cells, Cultured (PMID 30096889)
